Pathway figure: Nrf2 regulation
Paper: Neuroprotective Role of the Nrf2 Pathway in Subarachnoid Haemorrhage and Its Therapeutic Potential. Ardalan Zolnourian, et al. Oxid Med Cell Longev. 2019;2019:6218239. PMC6525854, F1

Caption: Nrf2 regulation. Nrf2 is a redox-sensitive transcription factor that is bound to KEAP1 under physiological condition. KEAP1 is an intracellular redox sensor and targets Nrf2 for ubiquitination. Following oxidative stress, four different mechanisms result in dissociation of KEAP1 from Nrf2. These four mechanisms are as displayed in order: (1) oxidation of cysteine residues by lower molecular weight reactive oxygen species, (2) covalent modification of cysteine residues by electrophiles such as NF-κB-induced cyclopentenone prostaglandins, (3) phosphorylation of Nrf2 at Ser40 by protein kinase C and PERK, and (4) protein-protein interaction between p62 and KEAP1. Free of KEAP1, Nrf2 translocates into the nucleus where it binds to antioxidant response elements in DNA to mediate transcription of key proteins. Nrf2 requires the binding partners MAF and CBP to initiate transcription. BACH1 competes for MAF and NF-κB competes for CBP. Overall, the equilibrium between the two transcriptions factors BACH1 and Nrf2 determines overall transcription of the downstream genes.
